Pathway figure: Network analysis of known SLE-associated genes
Paper: A diverse array of genetic factors contribute to the pathogenesis of Systemic Lupus Erythematosus. Nicki Tiffin, et al. Orphanet J Rare Dis. 2013;8:2-2. PMC3551738, F3
Candidate Homo sapiens genes, from OCR of the figure and alias matching: C4B, C2, C1QB, C1QA, CRP, UBE2L3, TNFAIP3, TNIP1, TRAF6, PRDM1, IRF5, TNFSF4, IRAK1, MECP2, FCGR3A, FCGR2A, FCGR2B, FCGR1A, TYK2, BLK, STAT4, ETS1, BANK1

Caption: Network analysis of known SLE-associated genes. Network analysis using Ingenuity Pathway Analysis software shows regulatory interactions between almost half of the known SLE-associated genes, shown as shaded molecules. Three sub-networks are circled. Potential regulatory partners that participate in the networks but are not previously associated with SLE are shown as non-shaded molecules. Several IgG molecules have multiple interactions with network members, shown as dotted lines.
